A KEGG ortholog group

Functional classification
* KEGG Orthology (KO) > Brite Hierarchies > Protein families: metabolism > Lipopolysaccharide biosynthesis proteins
* Enzymes > 2. Transferases > 2.4  Glycosyltransferases > 2.4.99  Transferring other glycosyl groups > 2.4.99.27  O-antigen polymerase Wzy
* Lipopolysaccharide biosynthesis proteins > O-antigen repeat unit

The ortholog described above: enterobacterial common antigen polymerase
KEGG ortholog K02853
Symbol: wzyE, rffT
EC: 2.4.99.27

Genes in model organisms
* Escherichia coli K-12 MG1655: wzyE

Cross-references
* GO: 0008755
* TC: 9.B.128.1

References
* Kajimura J et al. Assembly of cyclic enterobacterial common antigen in Escherichia coli K-12. J Bacteriol 187:6917-27 (2005) doi:10.1128/JB.187.20.6917-6927.2005
